Model Exported from COBRA Toolbox (BioModels MODEL2408040004): Fatty acid degradation
Organism: an unnamed organism
5 reactions and 3 genes.

reaction | equation | compartment | EC | gene rule | PMID
PENT1 | Acetyl-CoA + Propionyl-CoA → CoA + 3-Oxo-Pentanoyl-CoA | cytoplasm | 2.3.1.9 | COBRAProtein56 or COBRAProtein57 | -
BUTAN5 | 2 Acetyl-CoA → CoA + Acetoacetyl-CoA | cytoplasm | 2.3.1.9 | - | -
BUTAN17 | H2O + NAD+ + Acetaldehyde → Hydron + Acetate + NADH | cytoplasm | 1.2.1.3 | COBRAProtein68 | -
BUTAN18 | H2O + Acetaldehyde + NADP+ → Hydron + Acetate + NADPH | cytoplasm | 1.2.1.4 | - | -
HEXAN1 | Acetyl-CoA + Butyryl-CoA → CoA + 3-Oxohexanoyl-CoA | cytoplasm | 2.3.1.9 | - | -